Curated chemical-gene interactions, Comparative Toxicogenomics Database
Organism: Rattus norvegicus

The compound affects the expression of mRNA:
- Nefh (PMID 22954530)

Effects on cell and tissue processes:
- [omega-Conotoxin GVIA co-treated with the compound] affects dopamine metabolic process, in Corpus Striatum (PMID 36427774)
- [[omega-Conotoxin GVIA co-treated with the compound] affects dopamine metabolic process] which results in decreased secretion of 3,4-Dihydroxyphenylacetic Acid, in Corpus Striatum (PMID 36427774)
- [[omega-Conotoxin GVIA co-treated with the compound] affects dopamine metabolic process] which results in increased secretion of Homovanillic Acid, in Corpus Striatum (PMID 36427774)
- [omega-conotoxin-MVIIC co-treated with the compound] affects dopamine metabolic process, in Corpus Striatum (PMID 36427774)
- [[omega-conotoxin-MVIIC co-treated with the compound] affects dopamine metabolic process] which results in increased secretion of 3,4-Dihydroxyphenylacetic Acid, in Corpus Striatum (PMID 36427774)
- [[omega-conotoxin-MVIIC co-treated with the compound] affects dopamine metabolic process] which results in increased secretion of Homovanillic Acid, in Corpus Striatum (PMID 36427774)
- the compound affects dopamine metabolic process, in Corpus Striatum (PMID 36427774)
- [the compound affects dopamine metabolic process] which results in increased secretion of 3,4-Dihydroxyphenylacetic Acid, in Corpus Striatum (PMID 36427774)
- [the compound affects dopamine metabolic process] which results in increased secretion of Homovanillic Acid, in Corpus Striatum (PMID 36427774)
- Flunarizine inhibits the reaction [the compound results in increased dopamine secretion], in Corpus Striatum (PMID 36427774)
- Nicardipine inhibits the reaction [the compound results in increased dopamine secretion], in Corpus Striatum (PMID 36427774)
- omega-Conotoxin GVIA inhibits the reaction [the compound results in increased dopamine secretion], in Corpus Striatum (PMID 36427774)
- omega-conotoxin-MVIIC inhibits the reaction [the compound results in increased dopamine secretion], in Corpus Striatum (PMID 36427774)
- the compound results in increased dopamine secretion, in Corpus Striatum (PMID 36427774)

Compound: phosphinothricin (MeSH C003121)
